Pathway figure: Proposed metabolic pathway of CMDCK in HLMs
Paper: Metabolism of novel anti-HIV agent 3-cyanomethyl-4-methyl-DCK by human liver microsomes and recombinant CYP enzymes. Xiao-mei Zhuang, et al. Acta Pharmacol Sin. 2011 Oct;32(10):1276-1284. PMC4010078, F5
